# (R)-3-(aryl)lactoyl-CoA dehydratase alpha subunit
KEGG ortholog K23110
Symbol: fldB
EC: 4.2.1.175

[Functional classification]
* KEGG Orthology (KO) > Not Included in Pathway or Brite > Unclassified: metabolism > Enzymes with EC numbers
* Enzymes > 4. Lyases > 4.2  Carbon-oxygen lyases > 4.2.1  Hydro-lyases > 4.2.1.175  (R)-3-(aryl)lactoyl-CoA dehydratase

[Cross-references]
* COG: COG1775

[References]
* Dickert S et al. The involvement of coenzyme A esters in the dehydration of (R)-phenyllactate to (E)-cinnamate by Clostridium sporogenes. Eur J Biochem 267:3874-84 (2000) PMID:10849007
* Dodd D et al. A gut bacterial pathway metabolizes aromatic amino acids into nine circulating metabolites. Nature 551:648-652 (2017) PMID:29168502
